Equation: S-inosyl-L-homocysteine + H2O = L-homocysteine + inosine
Left side:
- S-inosyl-L-homocysteine [S-inosyl-L-homocysteine zwitterion]: CHEBI:57985; formula C14H19N5O6S, charge 0; SMILES [NH3+][C@@H](CCSC[C@H]1O[C@@H](n2cnc3c(O)ncnc32)[C@H](O)[C@@H]1O)C(=O)[O-]
- H2O [water]: CHEBI:15377; formula H2O, charge 0; SMILES O
Right side:
- L-homocysteine [L-homocysteine zwitterion]: CHEBI:58199; formula C4H9NO2S, charge 0; SMILES [NH3+][C@@H](CCS)C(=O)[O-]
- inosine: CHEBI:17596; formula C10H12N4O5, charge 0; SMILES OC[C@H]1O[C@@H](n2cnc3c(O)ncnc32)[C@H](O)[C@@H]1O
Reaction SMILES (left to right): [NH3+][C@@H](CCSC[C@H]1O[C@@H](N2C=NC3=C2N=CN=C3O)[C@H](O)[C@@H]1O)C(=O)[O-].[H]O[H]>>[NH3+][C@@H](CCS)C(=O)[O-].OC[C@H]1O[C@@H](N2C=NC3=C(O)N=CN=C32)[C@H](O)[C@@H]1O
Status: approved, chemically balanced.

Enzymes curated in Swiss-Prot (6 proteins, 6 organisms):
- Methanocaldococcus jannaschii (strain ATCC 43067 / DSM 2661 / JAL-1 / JCM 10045 / NBRC 100440) (Methanococcus jannaschii): MJ1388 (Q58783; physiological direction left-to-right; experimental; PMID:25917907)
- Methanococcus maripaludis (strain DSM 14266 / JCM 13030 / NBRC 101832 / S2 / LL): ahcY (Q6LYR8; physiological direction left-to-right; by sequence model)
- Methanopyrus kandleri (strain AV19 / DSM 6324 / JCM 9639 / NBRC 100938): MK0368 (P58855; physiological direction left-to-right; by sequence model)
- Methanosarcina acetivorans (strain ATCC 35395 / DSM 2834 / JCM 12185 / C2A): ahcY2 (Q8TRA5; physiological direction left-to-right; by sequence model)
- Methanosarcina mazei (strain ATCC BAA-159 / DSM 3647 / Goe1 / Go1 / JCM 11833 / OCM 88) (Methanosarcina frisia): MM_2278 (Q8PUQ4; physiological direction left-to-right; by sequence model)
- Methanothermobacter thermautotrophicus (strain ATCC 29096 / DSM 1053 / JCM 10044 / NBRC 100330 / Delta H) (Methanobacterium thermoautotrophicum): MTH_1636 (O27673; physiological direction left-to-right; by sequence model)

Literature: PMID:25917907

Enzyme classification: EC 3.13.1.9, S-inosyl-L-homocysteine hydrolase
Cross-references: MetaCyc RXN-20698
Rhea entry RHEA:59828.
